not classified: reactions of human microbiome metabolites

Source: MiMeDB, the Microbial Metabolites Database

Reactions (main precursor => main product):
1-MLCL(0:0/12:0/16:0/28:0) => CL(10:0/12:0/16:0/28:0); enzyme: Tafazzin; found in 1 microbe; source PathBank
PC(10:0/10:0) => CL(10:0/12:0/16:0/28:1(11Z)); enzyme: Tafazzin; found in 1 microbe; source PathBank
PC(10:0/10:0) => CL(10:0/12:0/16:0/28:1(9Z)); enzyme: Tafazzin; found in 1 microbe; source PathBank
PC(10:0/10:0) => CL(10:0/12:0/16:0/30:0); enzyme: Tafazzin; found in 1 microbe; source PathBank
PC(10:0/10:0) => CL(10:0/12:0/16:1(11Z)/22:0); enzyme: Tafazzin; found in 1 microbe; source PathBank
PC(10:0/10:0) => CL(10:0/12:0/16:1(11Z)/22:1(11Z)); enzyme: Tafazzin; found in 1 microbe; source PathBank
PC(10:0/10:0) => CL(10:0/12:0/16:1(11Z)/22:1(9Z)); enzyme: Tafazzin; found in 1 microbe; source PathBank
PC(10:0/10:0) => CL(10:0/12:0/16:1(11Z)/24:0); enzyme: Tafazzin; found in 1 microbe; source PathBank
PC(10:0/10:0) => CL(10:0/12:0/16:1(11Z)/24:1(11Z)); enzyme: Tafazzin; found in 1 microbe; source PathBank
PC(10:0/10:0) => CL(10:0/12:0/16:1(11Z)/24:1(9Z)); enzyme: Tafazzin; found in 1 microbe; source PathBank
PC(10:0/10:0) => CL(10:0/12:0/16:1(11Z)/26:0); enzyme: Tafazzin; found in 1 microbe; source PathBank
PC(10:0/10:0) => CL(10:0/12:0/16:1(11Z)/26:1(11Z)); enzyme: Tafazzin; found in 1 microbe; source PathBank
PC(10:0/10:0) => CL(10:0/12:0/16:1(11Z)/26:1(9Z)); enzyme: Tafazzin; found in 1 microbe; source PathBank
PC(10:0/10:0) => CL(10:0/12:0/16:1(11Z)/28:0); enzyme: Tafazzin; found in 1 microbe; source PathBank
PC(10:0/10:0) => CL(10:0/12:0/16:1(11Z)/28:1(11Z)); enzyme: Tafazzin; found in 1 microbe; source PathBank
PC(10:0/10:0) => CL(10:0/12:0/16:1(11Z)/28:1(9Z)); enzyme: Tafazzin; found in 1 microbe, among them Saccharomyces cerevisiae; source PathBank
PC(10:0/10:0) => CL(10:0/12:0/16:1(11Z)/30:0); enzyme: Tafazzin; found in 1 microbe; source PathBank
PC(10:0/10:0) => CL(10:0/12:0/16:1(9Z)/22:0); enzyme: Tafazzin; found in 1 microbe; source PathBank
PC(10:0/10:0) => CL(10:0/12:0/16:1(9Z)/22:1(11Z)); enzyme: Tafazzin; found in 1 microbe; source PathBank
PC(10:0/10:0) => CL(10:0/12:0/16:1(9Z)/22:1(9Z)); enzyme: Tafazzin; found in 1 microbe; source PathBank
PC(10:0/10:0) => CL(10:0/12:0/16:1(9Z)/24:0); enzyme: Tafazzin; found in 1 microbe, among them Saccharomyces cerevisiae; source PathBank
PC(10:0/10:0) => CL(10:0/12:0/16:1(9Z)/24:1(11Z)); enzyme: Tafazzin; found in 1 microbe; source PathBank
PC(10:0/10:0) => CL(10:0/12:0/16:1(9Z)/24:1(9Z)); enzyme: Tafazzin; found in 1 microbe; source PathBank
PC(10:0/10:0) => CL(10:0/12:0/16:1(9Z)/26:0); enzyme: Tafazzin; found in 1 microbe, among them Saccharomyces cerevisiae; source PathBank
PC(10:0/10:0) => CL(10:0/12:0/16:1(9Z)/26:1(11Z)); enzyme: Tafazzin; found in 1 microbe, among them Saccharomyces cerevisiae; source PathBank
PC(10:0/10:0) => CL(10:0/12:0/16:1(9Z)/26:1(9Z)); enzyme: Tafazzin; found in 1 microbe, among them Saccharomyces cerevisiae; source PathBank
PC(10:0/10:0) => CL(10:0/12:0/16:1(9Z)/28:0); enzyme: Tafazzin; found in 1 microbe; source PathBank
PC(10:0/10:0) => CL(10:0/12:0/16:1(9Z)/28:1(11Z)); enzyme: Tafazzin; found in 1 microbe, among them Saccharomyces cerevisiae; source PathBank
PC(10:0/10:0) => CL(10:0/12:0/16:1(9Z)/28:1(9Z)); enzyme: Tafazzin; found in 1 microbe; source PathBank
PC(10:0/10:0) => CL(10:0/12:0/16:1(9Z)/30:0); enzyme: Tafazzin; found in 1 microbe; source PathBank
1-MLCL(0:0/12:0/18:0/18:0) => CL(10:0/12:0/18:0/18:0); enzyme: Tafazzin; found in 1 microbe; source PathBank
1-MLCL(0:0/12:0/18:0/20:0) => CL(10:0/12:0/18:0/20:0); enzyme: Tafazzin; found in 1 microbe; source PathBank
PC(10:0/10:0) => CL(10:0/12:0/18:0/20:1(11Z)); enzyme: Tafazzin; found in 1 microbe; source PathBank
PC(10:0/10:0) => CL(10:0/12:0/18:0/20:1(13Z)); enzyme: Tafazzin; found in 1 microbe, among them Saccharomyces cerevisiae; source PathBank
1-MLCL(0:0/12:0/18:0/22:0) => CL(10:0/12:0/18:0/22:0); enzyme: Tafazzin; found in 1 microbe; source PathBank
PC(10:0/10:0) => CL(10:0/12:0/18:0/22:1(11Z)); enzyme: Tafazzin; found in 1 microbe; source PathBank
PC(10:0/10:0) => CL(10:0/12:0/18:0/22:1(9Z)); enzyme: Tafazzin; found in 1 microbe; source PathBank
1-MLCL(0:0/12:0/18:0/24:0) => CL(10:0/12:0/18:0/24:0); enzyme: Tafazzin; found in 1 microbe; source PathBank
PC(10:0/10:0) => CL(10:0/12:0/18:0/24:1(11Z)); enzyme: Tafazzin; found in 1 microbe; source PathBank
PC(10:0/10:0) => CL(10:0/12:0/18:0/24:1(9Z)); enzyme: Tafazzin; found in 1 microbe; source PathBank
NAD => Niacinamide; enzyme: Exotoxin A; found in 4 microbes, among them Pseudomonas aeruginosa, Vibrio cholerae; source RHEA
Sucrose => D-Glucose; enzyme: Inulosucrase; found in 2 microbes, among them Lactobacillus gasseri, Lactobacillus johnsonii; source RHEA
L-Cysteine => L-Cystine; enzyme: Sulfiredoxin; found in 2 microbes, among them Saccharomyces cerevisiae, Schizosaccharomyces pombe; source RHEA
L-Serine => 5'-Deoxyadenosine; enzyme: Serine-type anaerobic sulfatase-maturating enzyme; found in 3 microbes, among them Klebsiella aerogenes, thetaiotaomicron, Klebsiella pneumoniae; source RHEA
Glutathione => Glycine; enzyme: Glutathione gamma-glutamylcysteinyltransferase; found in 1 microbe, among them Schizosaccharomyces pombe; source RHEA
di-mu-Sulfido-diiron(2+) => Copper; enzyme: Photosystem I P700 chlorophyll a apoprotein A2; found in 112 microbes, among them Prochlorococcus marinus, Synechococcus sp. WH 7803, Synechococcus sp. RCC307, Acaryochloris marina, Microcystis aeruginosa, Cyanothece sp. ATCC 51142, Nostoc punctiforme, Cyanothece sp. PCC 8801, Cyanothece sp. PCC 7424, Cyanothece sp. PCC 7425, Mastigocladus laminosus, Thermosynechococcus elongatus, Thermostichus vulcanus, Nostoc sp. PCC 7120, Anabaena variabilis, Microchaete diplosiphon, Nostoc sp. PCC 8009, Nostoc sp. PCC 9229, Synechococcus sp. WH 8102, Synechococcus sp. WH 8103, Synechococcus sp. PCC 7002, Synechocystis sp. PCC 6803, Synechococcus elongatus, Prochlorothrix hollandica, Anabaena sp. L-31, Synechococcus sp. CC9311, Trichodesmium erythraeum, Synechococcus sp. JA-2-3B'a(2-13), Synechococcus sp. JA-3-3Ab, Synechococcus sp. CC9605, Synechococcus sp. CC9902, Gloeobacter violaceus; source RHEA
Phosphoenolpyruvic acid => Phosphate; enzyme: Exopolysaccharide glucosyl ketal-pyruvate-transferase; found in 1 microbe, among them Rhizobium leguminosarum; source RHEA
S-Adenosylmethionine => S-Adenosylhomocysteine; enzyme: tRNA:m(4)X modification enzyme TRM13; found in 8 microbes, among them Scheffersomyces stipitis, Vanderwaltozyma polyspora, Saccharomyces cerevisiae, Debaryomyces hansenii, Yarrowia lipolytica, Kluyveromyces lactis, Eremothecium gossypii, Schizosaccharomyces pombe; source RHEA
(2R)-2-O-(alpha-D-mannosyl)-glyceric acid => L-Histidine; enzyme: PTS system 2-O-alpha-mannosyl-D-glycerate-specific EIIABC component; found in 1 microbe, among them Escherichia coli; source RHEA
Trehalose => L-Histidine; enzyme: PTS system trehalose-specific EIIBC component; found in 2 microbes, among them Escherichia coli, Bacillus subtilis; source RHEA
Adenosine triphosphate => L-Cysteine; enzyme: Mitochondrial tRNA-specific 2-thiouridylase 1; found in 2 microbes, among them Schizosaccharomyces pombe, Saccharomyces cerevisiae; source RHEA
Phosphoserine => Phosphate; enzyme: O-phosphoserine sulfhydrylase; found in 3 microbes, among them Mycobacterium bovis, Mycobacterium tuberculosis; source RHEA
Guanosine triphosphate => Guanosine diphosphate; enzyme: Bifunctional AAC/APH; found in 8 microbes, among them Staphylococcus aureus, Enterococcus faecalis, Staphylococcus haemolyticus, Enterococcus faecium, Staphylococcus epidermidis, Staphylococcus warneri, Mammaliicoccus sciuri; source RHEA
keto-L-sorbose => L-Histidine; enzyme: PTS system sorbose-specific EIIB component; found in 2 microbes, among them Klebsiella pneumoniae, Lactobacillus casei; source RHEA
L-Cysteine => Hydrogen sulfide; enzyme: Formylglycine-generating enzyme; found in 3 microbes, among them Thermomonospora curvata, Mycobacterium tuberculosis, Streptomyces coelicolor; source RHEA
L-Tyrosine => Uridine 5'-diphosphate; enzyme: Toxin Afp18; found in 2 microbes, among them Yersinia ruckeri, asymbiotica; source RHEA
SF-733 => gamma-L-glutamyl-butirosin B; enzyme: Ribostamycin:4-(gamma-L-glutamylamino)-(S)-2-hydroxybutanoyl-[BtrI acyl-carrier protein] 4-(gamma-L-glutamylamino)-(S)-2-hydroxybutanoate transferase; found in 1 microbe, among them Bacillus circulans; source RHEA
L-Cysteine => Arsenite; enzyme: Mycoredoxin 1; found in 2 microbes, among them Corynebacterium glutamicum; source RHEA
Guanosine triphosphate => diphosphate; enzyme: Multifunctional virulence effector protein DrrA; found in 2 microbes, among them Legionella pneumophila; source RHEA
L-Histidine => diphosphate; enzyme: Polyprotein P1234; found in 25 microbes, among them Onyong-nyong virus, Sindbis virus, Semliki Forest virus, Ross River virus, Western equine encephalitis virus, Venezuelan equine encephalitis virus, Barmah Forest virus, Eastern equine encephalitis virus, Chikungunya virus, Getah virus, Aura virus, Salmon pancreas disease virus, Mayaro virus; source RHEA
Hydrogen Ion => diphosphate; enzyme: SAMP-activating enzyme E1; found in 1 microbe, among them Haloferax volcanii; source RHEA
S-methyl-1-thio-D-xylulose 5-phosphate => Methanethiol; enzyme: 1-methylthio-D-xylulose 5-phosphate methylsulfurylase; found in 1 microbe, among them Rhodospirillum rubrum; source RHEA
L-Asparagine => Ammonium; enzyme: Inner tegument protein; found in 1 microbe, among them Human alphaherpesvirus 1; source RHEA
4-amino-L-phenylalanine => diphosphate; source RHEA
1,1'-dihydroxy-1,1',2,2'-tetrahydrolycopene => 1,1'-Dihydroxy-3,4-didehydro-1,2-dihydrolycopene; source RHEA
2',3'-cGAMP => Gp(2'-5')Ap(3'); source RHEA
lipid II(3−) => beta-D-GlcNAc-(1->4)-Mur2Ac(oyl-L-Ala-gamma-D-O-P-Glu-L-Lys-D-Ala-D-Ala)-di-trans,octa-cis-undecaprenyl diphosphate; source RHEA
decanoyl-CoA => Hydrogen Ion; enzyme: Multifunctional-autoprocessing repeats-in-toxin; found in 1 microbe, among them Vibrio cholerae; source RHEA
L-Glutamic acid => Hydrogen Ion; enzyme: Calmodulin-dependent glutamylase SidJ; found in 1 microbe, among them Legionella pneumophila; source RHEA
L-Cysteine => 5'-Deoxyadenosine; enzyme: Cysteine-type anaerobic sulfatase-maturating enzyme; found in 3 microbes, among them Clostridium novyi, Clostridium perfringens; source RHEA
L-Cysteine => L-Cystine; enzyme: Peroxiredoxin PRX1, mitochondrial; found in 1 microbe, among them Saccharomyces cerevisiae; source RHEA
L-Serine => diphosphate; enzyme: Uridine 5'-monophosphate transferase; found in 1 microbe, among them Xanthomonas campestris; source RHEA
L-Threonine => diphosphate; enzyme: Uridine 5'-monophosphate transferase; found in 1 microbe, among them Xanthomonas campestris; source RHEA
L-Threonine => Uridine 5'-diphosphate; enzyme: Toxin A; found in 1 microbe, among them Clostridium novyi; source RHEA